Organism: Aspergillus nidulans FGSC A4
Core enzymes: NR-PKS, PT (UbiA)

Genes, in cluster order
- pkfA (ANIA_03230; CBF83139.1): polyketide synthase PkfA
- pkfF (ANIA_03229; CBF83141.1): glucose-methanol-choline family oxidoreductase PkfF
- pkfE (ANIA_03228; CBF83143.1): UbiA-like prenyltransferase PkfE
- pkfD (ANIA_03227; CBF83145.1): FAD-dependent monooxygenase PkfD
- pkfC (ANIA_03226; CBF83147.1): short-chain dehydrogenase/reductase PkfC
- pkfB (ANIA_03225; CBF83149.1): cytochrome P450 monooxygenase PkfB

References: PMID 23706169, doi:10.1021/ol401187b

The cluster makes aspernidine A (FunBGCs FBGC00220).